EC 2.1.1.6: catechol O-methyltransferase (BRENDA) (part 2 of 9)
Reaction: S-adenosyl-L-methionine + a catechol = S-adenosyl-L-homocysteine + a guaiacol

Protein (continued):
- wild type and variant isoform; Homo sapiens [Dawling 2001]
- COMT (A3F6Y9) (thalamus COMT isoform); Homo sapiens [Sand 2008]
- COMT (P21964); Homo sapiens [Weinshilboum 1999, Taskinen 2003, Rutherford 2008a, Papaleo 2008, Crespo-Facorro 2007, Rutherford 2008b, Sparta 2012, Harrison 2015, Poor 2016, Zhao 2016, Buchler 2018, Ikeda 2017, Patra 2016, Liang 2017]
- Comt (P22734); Rattus norvegicus [Bonifacio 2007, Rutherford 2008a, Tsuji 2009a, Tsuji 2009b, Garcia-Meseguer 2015, Law 2016]
- Comt (P22734) (Z1-81); Rattus norvegicus [Ellermann 2012]
- OMT (G5D6Q3); Penaeus monodon [Rajesh 2012]
- SPBC119.03 (O42898); Schizosaccharomyces pombe, Schizosaccharomyces pombe ATCC 24843 [Wang 2019]

Reaction and mechanism:
- S-adenosyl-L-methionine + a catechol = S-adenosyl-L-homocysteine + a guaiacol (mechanism); Rattus norvegicus, Homo sapiens [Coward 1973, Lotta 1995]
- S-adenosyl-L-methionine + a catechol = S-adenosyl-L-homocysteine + a guaiacol (ordered reaction mechanism with S-adenosyl-L-methionine as the leading substrate); Homo sapiens, Rattus norvegicus [Bhaird 1991, Rivett 1982, Jeffrey 1985, Tunnicliff 1983]
- S-adenosyl-L-methionine + a catechol = S-adenosyl-L-homocysteine + a guaiacol study on mechanism; Rattus norvegicus [Zheng 1997]

Natural substrates and products:
- COMT in the adrenal gland might not be related to blood pressure regulation; Rattus norvegicus [Tsunoda 2004]
- While homozygous catechol-O-methyltransferase deletion results in improvement in spatial learning/working memory with little effect on social behavior, heterozygous deletion results in impairment of recognition memory. Catechol-O-methyltransferase and neuregulin-1 may influence, respectively, primarily cognitive and social endophenotypes of the overall schizophrenia syndrome; Mus musculus [Babovic 2008]
- activity in cells expressing norepinephrine transporter; Cricetulus griseus [Percy 1999]
- comparison of wild type and variant isoforms and implications for estrogen levels; Homo sapiens [Dawling 2001]
- constitutive enzyme may play an important role in detoxification of polycyclic aromatic hydrocarbons; Mycolicibacterium vanbaalenii [Kim 2004]
- increased COMT enzyme activity in transgenic mice overexpressing a human COMT-Val polymorphism (Val-tg mice) results in disrupted attentional set-shifting abilities, and impaired working and recognition memory, but blunted stress responses and pain sensitivity. COMT disruption improves working memory, but increased stress responses and pain sensitivity. The COMT gene has a critical role in an apparent evolutionary trade-off between cognitive and affective functions; Homo sapiens [Papaleo 2008]
- key enzyme in the elemination of dopamine in the prefrontal cortex of the human brain. Genetic variation in COMT gene (MIM 116790) is associated with altered prefrontal cortex function and higher risk for schizophrenia. A common single-nucleotide polymorphism within COMT, Val158Met, significantly affects protein abundance and enzyme activity but not mRNA expression levels. Val is a predominant factor that determines higher COMT activity in the prefrontal cortex, which presumably leads to lower synaptic dopamine levels and relatively deleterious prefrontal function; Homo sapiens [Chen 2004]
- membrane protein and (or) lipid components may play an important role in catecholamine metabolism; Rattus norvegicus [Tong 1977]
- physiological role is the inactivation of catecholamine hormones and neurotransmitters as well as detoxification of a variety of xenobiotic amines and drugs; Homo sapiens, Rattus norvegicus, Oryctolagus cuniculus [Huh 1979]
- prepulse inhibition of the startle reflex depends on the catechol O-methyltransferase Val158Met gene polymorphism; Homo sapiens [Roussos 2008]
- primary role in extraneuronal inactivation of endogenous catecholamines and in the further metabolism of oxidized catecholamine metabolites; Rattus norvegicus [Borchardt 1981]
- the enzyme plays an important role in the inactivation potentially genotoxic catechol estrogens; Homo sapiens [van Duursen 2004]
- 4-hydroxyestradiol + S-adenosyl-L-methionine -> (17beta)-estra-1(10),2,4-triene-3,4,17-triol + S-adenosyl-L-homocysteine + ? (MCF-10F cells oxidize 4-hydroxyestradiol to estrone (estradiol)-3,4-quinones, which react with DNA to form the depurinating N3Ade and N7Gua adducts); Homo sapiens [Zahid 2007]
- 4-hydroxyestradiol + S-adenosyl-L-methionine -> S-adenosyl-L-homocysteine + ? (in the mammary gland, catechol estrogens are predominately inactivated by catechol-O-methyltransferase. in the isoflavone-induced. The estrogen receptor is involved in the down-regulation of COMT expression); Homo sapiens [Lehmann 2008]
- homoprotocatechuic acid + S-adenosyl-L-methionine -> ?; Candida tropicalis [Veser 1979]
- S-adenosyl-L-methionine + a catechol -> ?; Homo sapiens, Rattus norvegicus, Oryctolagus cuniculus [Huh 1979, Borchardt 1981, Tong 1977]

Substrates and products:
- benzimidazole; Sus scrofa [Gulliver 1978]
- degree and position of methylation depend clearly on the three-dimensional structure of the entire substrate molecule; Homo sapiens, Rattus norvegicus [Weinert 2012]
- not: monophenols; Rattus norvegicus, Candida tropicalis [Axelrod 1958, Borchardt 1981, Veser 1979]
- slight activity on orcinol, caffeic acid, and pyrogallol. No substrates: guaiacol, salicylic acid, benzoic acid, 2,5-dimethyl-4-methoxy-3(2H)-furanone; Solanum lycopersicum [Mageroy 2012]
- strict requirement for S-adenosyl-L-methionine as methyl donor and a catechol as acceptor substrate; Rattus norvegicus [Borchardt 1981]
- (+)-catechin + S-adenosyl-L-methionine -> S-adenosyl-L-homocysteine + ? (product: 3'-O-methyl derivatives are consistently the main metabolites, 3'-O-methyl derivatives are consistently the main metabolites, meta/para ratio of the metabolites is approximately 25:1); Homo sapiens, Rattus norvegicus [Weinert 2012]
- (+)-epicatechin + S-adenosyl-L-methionine -> S-adenosyl-L-homocysteine + ?; Homo sapiens [Zhu 2000]
- (-)-epicatechin + S-adenosyl-L-methionine -> S-adenosyl-L-homocysteine + ?; Homo sapiens [Zhu 2000]
- (-)-epicatechin + S-adenosyl-L-methionine -> S-adenosyl-L-homocysteine + ? (product: 3'-O-methyl derivatives are consistently the main metabolites, the meta/para ratio of the metabolites is approximately 6:1); Homo sapiens, Rattus norvegicus [Weinert 2012]
- (-)-epigallocatechin + S-adenosyl-L-methionine -> S-adenosyl-L-homocysteine + ?; Homo sapiens [Zhu 2000]
- (-)-epigallocatechin-3-O-gallate + S-adenosyl-L-methionine -> S-adenosyl-L-homocysteine + ?; Homo sapiens [Huo 2010]
- (-)-epigallocatechin-3-O-gallate + S-adenosyl-L-methionine -> S-adenosyl-L-homocysteine + ? (poor substrate for methylation); Homo sapiens [Rutherford 2008a]
- (R)-1,2-dihydroxy-4-[2-(methylamino)butyl]benzene + S-adenosyl-L-methionine -> ?; Homo sapiens [Meyer 2009]
- (R)-3,4-dihydroxymethamphetamine + S-adenosyl-L-methionine -> ?; Homo sapiens [Meyer 2009]
- (R)-N-ethyl-3,4-dihydroxyamphetamine + S-adenosyl-L-methionine -> ?; Homo sapiens [Meyer 2009]
- (S)-1,2-dihydroxy-4-[2-(methylamino)butyl]benzene + S-adenosyl-L-methionine -> ?; Homo sapiens [Meyer 2009]
- (S)-3,4-dihydroxymethamphetamine + S-adenosyl-L-methionine -> ?; Homo sapiens [Meyer 2009]
- (S)-N-ethyl-3,4-dihydroxyamphetamine + S-adenosyl-L-methionine -> ?; Homo sapiens [Meyer 2009]
- 1-carboxy-1-methyl-6,7-dimethoxy-1,2,3,4-tetrahydroisoquinoline + S-adenosyl-L-methionine -> S-adenosyl-L-homocysteine + ?; Rattus norvegicus [Sanft 1989]
- 1-methyl-6,7-dimethoxy-1,2,3,4-tetrahydroisoquinoline + S-adenosyl-L-methionine -> S-adenosyl-L-homocysteine + ?; Rattus norvegicus [Sanft 1989]
- 2-hydroxyestradiol + S-adenosyl-L-methionine -> 2-hydroxyestradiol 3-methyl ether + S-adenosyl-L-homocysteine; Homo sapiens [Zhu 2010]
- 2-hydroxyestradiol + S-adenosyl-L-methionine -> 2-methoxyestradiol + S-adenosyl-L-homocysteine; Homo sapiens [Zhu 2010]
- 2-hydroxyestradiol + S-adenosyl-L-methionine -> S-adenosyl-L-homocysteine + 2-methoxyestradiol + 2-hydroxy-3-methoxyestradiol; Homo sapiens [Zhu 2009]
- 2-hydroxyestradiol + S-adenosyl-L-methionine -> S-adenosyl-L-homocysteine + ?; Sus scrofa, Homo sapiens, Rattus norvegicus [Rutherford 2008a]
- 2-hydroxyestradiol + S-adenosyl-L-methionine -> S-adenosyl-L-homocysteine + ? (MB-COMT methylates both 2-hydroxyestradiol and 4-hydroxyestradiol at comparable rates); Homo sapiens [Bai 2007]
- 2-hydroxyestradiol + S-adenosyl-L-methionine -> S-adenosyl-L-homocysteine + ? (S-COMT methylates 2-hydroxyestradiol roughly twice as fast as it methylates 4-hydroxyestradiol); Homo sapiens [Bai 2007]
- 2-hydroxyestradiol-17beta + S-adenosyl-L-methionine -> 2-methoxyestradiol-17beta + 2-hydroxyestradiol-17beta methyl ether + S-adenosyl-L-homocysteine; Homo sapiens [Ball 1972]
- 2-hydroxyestrogen + S-adenosyl-L-methionine -> 2-methoxyestrogen + S-adenosyl-L-homocysteine; Rattus norvegicus [Wentz 2007]
- 2-hydroxyestrone + S-adenosyl-L-methionine -> S-adenosyl-L-homocysteine + ? (the production of 2-methoxyestrone in cultures treated with 2-hydroxyestrone is approximately 2fold that of 4-methoxyestrone in cultures treated with 4-hydroxyestrone); Mesocricetus auratus [Hirose 2007]
- 3,4-dihydroxybenzoic acid + S-adenosyl-L-methionine -> 3-hydroxy-4-methoxybenzoic acid + S-adenosyl-L-homocysteine; Penaeus chinensis [Li 2010]
- 3,4-dihydroxybenzoic acid + S-adenosyl-L-methionine -> 4-hydroxy-3-methoxybenzoic acid + S-adenosyl-L-homocysteine; Penaeus chinensis [Li 2010]
- 3,4-dihydroxybenzoic acid + S-adenosyl-L-methionine -> 4-hydroxy-3-methoxybenzoic acid + S-adenosyl-L-homocysteine (product: the meta/para ratio of the metabolites is approximately 4.5); Homo sapiens, Rattus norvegicus [Weinert 2012]
- 3,4-dihydroxybenzoic acid + S-adenosyl-L-methionine -> S-adenosyl-L-homocysteine + ?; Homo sapiens, Rattus norvegicus [Axelrod 1958, Lotta 1995, Reenilae 2010]
- 3,4-dihydroxymandelic acid + S-adenosyl-L-methionine -> S-adenosyl-L-homocysteine + ?; Rattus norvegicus [Axelrod 1958]
- 3,4-dihydroxyphenylacetic acid + S-adenosyl-L-methionine -> S-adenosyl-L-homocysteine + ?; Rattus norvegicus, Sus scrofa [Axelrod 1958, Gulliver 1978, Raxworthy 1986]
- 3,5-dinitrocatechol + S-adenosyl-L-methionine -> S-adenosyl-L-homocysteine + ?; Homo sapiens [Zhu 2009]
- 3-hydroxytyramine + S-adenosyl-L-methionine -> S-adenosyl-L-homocysteine + 3-methoxytyramine; Homo sapiens [Meyer 2009]
- 4-hydroxyestradiol + S-adenosyl-L-methionine -> ? + S-adenosyl-L-homocysteine; Homo sapiens [Zhu 2010]
- 4-hydroxyestradiol + S-adenosyl-L-methionine -> S-adenosyl-L-homocysteine + ?; Homo sapiens, Sus scrofa, Rattus norvegicus [Lehmann 2008, Rutherford 2008a, Lu 2007, Ho 2008b, Zhu 2009, Tsuji 2009b]
- 4-hydroxyestradiol + S-adenosyl-L-methionine -> S-adenosyl-L-homocysteine + ? (MB-COMT methylates both 2-hydroxyestradiol and 4-hydroxyestradiol at comparable rates); Homo sapiens [Bai 2007]
- 4-hydroxyestradiol + S-adenosyl-L-methionine -> S-adenosyl-L-homocysteine + ? (S-COMT methylates 2-hydroxyestradiol roughly twice as fast as it methylates 4-hydroxyestradiol); Homo sapiens [Bai 2007]
- 4-hydroxyestrogen + S-adenosyl-L-methionine -> 4-methoxyestrogen + S-adenosyl-L-homocysteine; Rattus norvegicus [Wentz 2007]
- 4-hydroxyestrone + S-adenosyl-L-methionine -> S-adenosyl-L-homocysteine + ?; Mesocricetus auratus [Hirose 2007]
- 4-nitrocatechol + S-adenosyl-L-methionine -> S-adenosyl-L-homocysteine + ?; Streptomyces griseus, Streptomyces griseus S-COMT [Dhar 2000]
- 6,7-dihydroxycoumarin + S-adenosyl-L-methionine -> S-adenosyl-L-homocysteine + ?; Streptomyces griseus, Streptomyces griseus S-COMT [Dhar 2000]
- adrenaline + S-adenosyl-L-methionine -> methanephrine + S-adenosyl-L-homocysteine; Rattus norvegicus [Kiss 2010]
- adrenaline + S-adenosyl-L-methionine -> S-adenosyl-L-homocysteine + ?; Rattus norvegicus, Rattus norvegicus S-COMT [Bonifacio 2000, Bonifacio 2001, Borges 1998]
- aesculetin + S-adenosyl-L-methionine -> scopoletin + S-adenosyl-L-homocysteine; Sus scrofa domesticus [Yalcin 2010]
- benzene-1,2-diol + S-adenosyl-L-methionine -> ? + S-adenosyl-L-homocysteine; Rattus norvegicus [Ellermann 2012, Ellermann 2011]
- caffeic acid + S-adenosyl-L-methionine -> S-adenosyl-L-homocysteine + ?; Candida tropicalis, Streptomyces griseus, Streptomyces griseus S-COMT [Veser 1979, Dhar 2000]
- catechol + S-adenosyl-L-methionine -> guaiacol + S-adenosyl-L-homocysteine; Neotoma stephensi, Neotoma albigula, Solanum lycopersicum [Skopec 2011, Mageroy 2012]
- catechol + S-adenosyl-L-methionine -> S-adenosyl-L-homocysteine + ?; Rattus norvegicus [Axelrod 1958, Meyers 2010]
- catecholestradiol + S-adenosyl-L-methionine -> S-adenosyl-L-homocysteine + ?; Clarias gariepinus [Timmers 1988]
- catecholestrone + S-adenosyl-L-methionine -> S-adenosyl-L-homocysteine + ?; Clarias gariepinus [Timmers 1988]
- DL-3,4-dihydroxyamphetamine + S-adenosyl-L-methionine -> S-adenosyl-L-homocysteine + ?; Rattus norvegicus [Axelrod 1958]
- DL-3,4-dihydroxyephedrine + S-adenosyl-L-methionine -> S-adenosyl-L-homocysteine + ?; Rattus norvegicus [Axelrod 1958]
- dobutamine + S-adenosyl-L-methionine -> S-adenosyl-L-homocysteine + ?; Homo sapiens [Yan 2002]
- dopa + S-adenosyl-L-methionine -> S-adenosyl-L-homocysteine + ?; Homo sapiens, Rattus norvegicus [Axelrod 1958, Lotta 1995]
- dopamine + S-adenosyl-L-methionine -> S-adenosyl-L-homocysteine + 3-O-methyldopamine; Homo sapiens [Yasuda 2009]
- dopamine + S-adenosyl-L-methionine -> S-adenosyl-L-homocysteine + ?; Homo sapiens, Rattus norvegicus [Axelrod 1958, Rivett 1982, Yan 2002, Lotta 1995, Kurogi 2012]
- dopamine + S-adenosyl-L-methionine -> S-adenosyl-L-homocysteine + ? (membrane-bound enzyme form MB-COMT); Homo sapiens [Bai 2007]
- dopamine + S-adenosyl-L-methionine -> S-adenosyl-L-homocysteine + ? (soluble enzyme form S-COMT); Homo sapiens [Bai 2007]
- epinephrine + S-adenosyl-L-methionine -> metanephrine + S-adenosyl-L-homocysteine; Cavia porcellus, Mus musculus, Homo sapiens, Rattus norvegicus, Sus scrofa, Bos taurus, Oryctolagus cuniculus [Axelrod 1958, Passarinha 2008, Kurogi 2012, Pedro 2015]
- epinephrine + S-adenosyl-L-methionine -> metanephrine + S-adenosyl-L-homocysteine (membrane-bound enzyme form MB-COMT); Homo sapiens [Bai 2007]
- epinephrine + S-adenosyl-L-methionine -> metanephrine + S-adenosyl-L-homocysteine (soluble enzyme form S-COMT); Homo sapiens [Bai 2007]
- epinine + S-adenosyl-L-methionine -> S-adenosyl-L-homocysteine + ?; Rattus norvegicus [Axelrod 1958, Coward 1973]
- esculetin + S-adenosyl-L-methionine -> ? + S-adenosyl-L-homocysteine; Homo sapiens [Rautio 2010]
- esculetin + S-adenosyl-L-methionine -> S-adenosyl-L-homocysteine + ?; Candida tropicalis [Veser 1987, Veser 1979]
- fisetin + S-adenosyl-L-methionine -> S-adenosyl-L-homocysteine + ?; Sus scrofa, Cricetinae [Zhu 1994]
- isoetharine + S-adenosyl-L-methionine -> S-adenosyl-L-homocysteine + ?; Homo sapiens [Kurogi 2012]
- isoproterenol + S-adenosyl-L-methionine -> S-adenosyl-L-homocysteine + ?; Homo sapiens [Kurogi 2012]
- L-dopa + S-adenosyl-L-methionine -> ? + S-adenosyl-L-homocysteine; Rattus norvegicus [Ellermann 2012, Ellermann 2011]
- L-dopa + S-adenosyl-L-methionine -> S-adenosyl-L-homocysteine + 3-O-methyl-L-dopa; Homo sapiens, Rattus norvegicus [Zhu 2014, Qi 2015]
- L-Dopa + S-adenosyl-L-methionine -> S-adenosyl-L-homocysteine + 3-O-methyldopa; Rattus norvegicus, Mus musculus, Callithrix jacchus [Reenilae 2010, Kaeenmaeki 2009, Zeng 2010]
- noradrenaline + S-adenosyl-L-methionine -> S-adenosyl-L-homocysteine + ?; Homo sapiens [Lotta 1995]
- norepinephrine + S-adenosyl-L-methionine -> S-adenosyl-L-homocysteine + normetanephrine; Rattus norvegicus, Cricetulus griseus, Mus musculus, Homo sapiens [Axelrod 1958, Borchardt 1978, Percy 1999, Du 2008]
- p-nitrocatechol + S-adenosyl-L-methionine -> S-adenosyl-L-homocysteine + ?; Rattus norvegicus [Rhee 1988]
- procyanidin dimer B1 + S-adenosyl-L-methionine -> S-adenosyl-L-homocysteine + ? (product: flavanyl units of procyanidins are methylated consecutively, leading to monomethylated and dimethylated dimeric metabolites); Homo sapiens, Rattus norvegicus [Weinert 2012]
- procyanidin dimer B2 + S-adenosyl-L-methionine -> S-adenosyl-L-homocysteine + ? (product: flavanyl units of procyanidins are methylated consecutively, leading to monomethylated and dimethylated dimeric metabolites); Homo sapiens, Rattus norvegicus [Weinert 2012]

References:
[Axelrod 1958] Axelrod, J.; Tomchick, R. Enzymatic O-methylation of epinephrine and other catechols (1958), J. Biol. Chem., 233, 702-705.
[Huh 1979] Huh, M.M.O.; Friedhoff, A.J. Multiple molecular forms of catechol-O-methyltransferase. Evidence for two distinct forms, and their purification and physical characterization (1979), J. Biol. Chem., 254, 299-308.
[Borchardt 1981] Borchardt, R.T. Catechol O-methyltransferase (1981), Methods Enzymol., 77, 267-272.
[Bhaird 1991] Bhaird, N.N.; Tipton, K.F. Catechol-O-methyltransferase from human placenta: purification and some properties (1991), Biochem. Soc. Trans., 19, 20S.
[Gulliver 1978] Gulliver, P.A.; Tipton, K.F. The purification and properties of pig-liver catechol-O-methyl transferase (1978), Eur. J. Biochem., 88, 439-444.
[Borchardt 1978] Borchardt, R.T.; Cheng, C.F. Purification and characterization of rat heart and brain catechol methyltransferase (1978), Biochim. Biophys. Acta, 522, 49-62.
[Tong 1977] Tong, J.H.; D'Iorio, A. Solubilization and partial purification of particulate catechol-O-methyltransferase from rat liver (1977), Can. J. Biochem., 55, 1108-1113.
[Raxworthy 1986] Raxworthy, M.J.; Gulliver, P.A. The effect of bulk hydrogen ion concentration upon the apparent kinetic parameters of purified pig liver catechol O-methyltransferase (1986), Biochim. Biophys. Acta, 870, 417-425.
[Sanft 1989] Sanft, K.; Thomas, H. Competitive inhibition of catechol-O-methyltransferase by tetrahydro-isochinoline alkaloids salsolidin and 1-carboxysalsolin (1989), Z. Naturforsch. C, 44, 173-176.
[Coward 1973] Coward, J.K.; Slisz, E.P.; Wu, F.Y.H. Kinetic studies on catechol O-methyltransferase. Product inhibition and the nature of the catechol binding site (1973), Biochemistry, 12, 2291-2297.
[Ball 1972] Ball, P.; Knuppen, R.; Haupt, M.; Breuer, H. Kinetic properties of a soluble catechol O-methyltransferase of human liver (1972), Eur. J. Biochem., 26, 560-569.
[Rivett 1982] Rivett, A.J.; Roth, J.A. Kinetic studies on the O-methylation of dopamine by human brain membrane-bound catechol O-methyltransferase (1982), Biochemistry, 21, 1740-1742.
[Veser 1987] Veser, J. Kinetics and inhibition studies of catechol O-methyltransferase from the yeast Candida tropicalis (1987), J. Bacteriol., 169, 3696-3700.
[Veser 1979] Veser, J.; Geywitz, P.; Thomas, H. Purification and properties of a catechol methyltransferase of the yeast Candida tropicalis (1979), Z. Naturforsch. C, 34, 709-714.
[Timmers 1988] Timmers, R.J.M.; Lambert, J.G.D. Kinetic studies of catechol-O-methyltransferase from the brain of the African catfish, Clarias gariepinus (1988), Comp. Biochem. Physiol. C Comp. Pharmacol. Toxicol., 91, 399-402.
[Rhee 1988] Rhee, J.; Myung Un, C. Rat liver catechol-O-methyltransferase: Purification and general properties (1988), Hanguk Saenghwahakhoe Chi, 21, 60-67.
[Jeffrey 1985] Jeffrey, D.R.; Roth, J.A. Purification and kinetic mechanism of human brain soluble catechol-O-methyltransferase (1985), J. Neurochem., 44, 881-885.
[Tunnicliff 1983] Tunnicliff, G.; Ngo, T.T. Kinetics of rat brain soluble catechol-O-methyltransferase and its inhibition by substrate analogues (1983), Int. J. Biochem., 15, 733-738.
[Percy 1999] Percy, E.; Kaye, D.M.; Lambert, G.W.; Gruskin, S.; Esler, M.D.; Du, X.J. Catechol-O-methyltransferase activity in CHO cells expressing norepinephrine transporter (1999), Br. J. Pharmacol., 128, 774-780.
[Weinshilboum 1999] Weinshilboum, R.M.; Otterness, D.M.; Szumlanski, C.L. Methylation pharmacogenetics: catechol O-methyltransferase, thiopurine methyltransferase, and histamine N-methyltransferase (1999), Annu. Rev. Pharmacol. Toxicol., 39, 19-52.
[Bonifacio 2000] Bonifacio, M.J.; Vieira-Coelho, M.A.; Borges, N.; Soares-da-Silva, P. Kinetics of rat brain and liver solubilized membrane-bound catechol-O-methyltransferase (2000), Arch. Biochem. Biophys., 384, 361-367.
[Yan 2002] Yan, M.; Webster, L.T., Jr.; Blumer, J.L. Kinetic interactions of dopamine and dobutamine with human catechol-O-methyltransferase and monoamine oxidase in vitro (2002), J. Pharmacol. Exp. Ther., 301, 315-321.
[Bonifacio 2001] Bonifacio, M.J.; Vieira-Coelho, M.A.; Soares-da-Silva, P. Expression and characterization of rat soluble catechol-O-methyltransferase fusion protein (2001), Protein Expr. Purif., 23, 106-112.
[Lotta 1995] Lotta, T.; Vidgren, J.; Tilgmann, C.; Ulmanen, I.; Melen, K.; Julkunen, I.; Taskinen, J. Kinetics of human soluble and membrane-bound catechol O-methyltransferase: A revised mechanism and description of the thermolabile variant of the enzyme (1995), Biochemistry, 34, 4202-4210.
[Zhu 2000] Zhu, B.T.; Patel, U.K.; Cai, M.X.; Conney, A.H. O-Methylation of tea polyphenols catalyzed by human placental cytosolic catechol-O-methyltransferase (2000), Drug Metab. Dispos., 28, 1024-1030.
[Dawling 2001] Dawling, S.; Roodi, N.; Mernaugh, R.L.; Wang, X.; Parl, F.F. Catechol-O-methyltransferase (COMT)-mediated metabolism of catechol estrogens: comparison of wild-type and variant COMT isoforms (2001), Cancer Res., 61, 6716-6722.
[Dhar 2000] Dhar, K.; Rosazza, J.P.N. Purification and characterization of Streptomyces griseus catechol O-methyltransferase (2000), Appl. Environ. Microbiol., 66, 4877-4882.
[Borges 1998] Borges, N.; Vieira-Coelho, M.A.; Parada, A.; Soares-Da-Silva, P. Rat liver catechol-O-methyltransferase kinetics and assay methodology (1998), J. Enzyme Inhib., 13, 473-483.
[Zhu 1994] Zhu, B.T.; Ezell, E.L.; Liehr, J.G. Catechol-O-methyltransferase-catalyzed rapid O-methylation of mutagenic flavonoids (1994), J. Biol. Chem., 269, 292-299.
[Zheng 1997] Zheng, Y.; Bruice, T.C. A theoretical examiniation of the factors controlling the catalytic efficiency of a transmethylation enzyme: Catechol O-methyltransferase (1997), J. Am. Chem. Soc., 119, 8137-8145.
[Chen 2004] Chen, J.; Lipska, B.K.; Halim, N.; Ma, Q.D.; Matsumoto, M.; Melhem, S.; et al. Functional analysis of genetic variation in catechol-O-methyltransferase (COMT): effects on mRNA, protein, and enzyme activity in postmortem human brain (2004), Am. J. Hum. Genet., 75, 807-821.
[Tsunoda 2004] Tsunoda, M.; Imai, K. An assay for determination of rat adrenal catechol-O-methyltransferase activity: comparison of spontaneously hypertensive rats and Wistar-Kyoto rats (2004), Anal. Bioanal. Chem., 380, 887-890.
[Taskinen 2003] Taskinen, J.; Ethell, B.T.; Pihlavisto, P.; Hood, A.M.; Burchell, B.; Coughtrie, M.W.H. Conjugation of catechols by recombinant human sulfotransferases, UDP-glucuronosyltransferases, and soluble catechol O-methyltransferase: structure-conjugation relationships and predictive models (2003), Drug Metab. Dispos., 31, 1187-1197.
[Kim 2004] Kim, Y.H.; Moody, J.D.; Freeman, J.P.; Brezna, B.; Engesser, K.H.; Cerniglia, C.E. Evidence for the existence of PAH-quinone reductase and catechol-O-methyltransferase in Mycobacterium vanbaalenii PYR-1 (2004), J. Ind. Microbiol. Biotechnol., 31, 507-516.
[van Duursen 2004] van Duursen, M.B.; Sanderson, J.T.; de Jong, P.C.; Kraaij, M.; van den Berg, M. Phytochemicals inhibit catechol-O-methyltransferase activity in cytosolic fractions from healthy human mammary tissues: implications for catechol estrogen-induced DNA damage (2004), Toxicol. Sci., 81, 316-324.
[Lehmann 2008] Lehmann, L.; Jiang, L.; Wagner, J. Soy isoflavones decrease the catechol-O-methyltransferase-mediated inactivation of 4-hydroxyestradiol in cultured MCF-7 cells (2008), Carcinogenesis, 29, 363-370.
[Bai 2007] Bai, H.W.; Shim, J.Y.; Yu, J.; Zhu, B.T. Biochemical and molecular modeling studies of the O-methylation of various endogenous and exogenous catechol substrates catalyzed by recombinant human soluble and membrane-bound catechol-O-methyltransferases (2007), Chem. Res. Toxicol., 20, 1409-1425.
[Bonifacio 2007] Bonifacio, M.J.; Palma, P.N.; Almeida, L.; Soares-da-Silva, P. Catechol-O-methyltransferase and its inhibitors in Parkinsons disease (2007), CNS Drug Rev., 13, 352-379.
[Zahid 2007] Zahid, M.; Saeed, M.; Lu, F.; Gaikwad, N.; Rogan, E.; Cavalieri, E. Inhibition of catechol-O-methyltransferase increases estrogen-DNA adduct formation (2007), Free Radic. Biol. Med., 43, 1534-1540.
[Hirose 2007] Hirose, Y.; Tsutsui, T.W.; Ohno, M.; Barrett, J.C.; Tsutsui, T. Effects of a catechol-O-methyltransferase inhibitor on catechol estrogen-induced cellular transformation, chromosome aberrations and apoptosis in Syrian hamster embryo cells (2007), Int. J. Cancer, 120, 1627-1633.
[Passarinha 2008] Passarinha, L.A.; Bonifacio, M.J.; Soares-da-Silva, P.; Queiroz, J.A. A new approach on the purification of recombinant human soluble catechol-O-methyltransferase from an Escherichia coli extract using hydrophobic interaction chromatography (2008), J. Chromatogr. A, 1177, 287-296.
[Rutherford 2008a] Rutherford, K.; Le Trong, I.; Stenkamp, R.E.; Parson, W.W. Crystal structures of human 108V and 108M catechol O-methyltransferase (2008), J. Mol. Biol., 380, 120-130.
[Papaleo 2008] Papaleo, F.; Crawley, J.N.; Song, J.; Lipska, B.K.; Pickel, J.; Weinberger, D.R.; Chen, J. Genetic dissection of the role of catechol-O-methyltransferase in cognition and stress reactivity in mice (2008), J. Neurosci., 28, 8709-8723.
[Lu 2007] Lu, F.; Zahid, M.; Saeed, M.; Cavalieri, E.L.; Rogan, E.G. Estrogen metabolism and formation of estrogen-DNA adducts in estradiol-treated MCF-10F cells. The effects of 2,3,7,8-tetrachlorodibenzo-p-dioxin induction and catechol-O-methyltransferase inhibition (2007), J. Steroid Biochem. Mol. Biol., 105, 150-158.
[Babovic 2008] Babovic, D.; OTuathaigh, C.M.; OConnor, A.M.; OSullivan, G.J.; Tighe, O.; Croke, D.T.; Karayiorgou, M.; Gogos, J.A.; Cotter, D.; Waddington, J.L. Phenotypic characterization of cognition and social behavior in mice with heterozygous versus homozygous deletion of catechol-O-methyltransferase (2008), Neuroscience, 155, 1021-1029.
[Crespo-Facorro 2007] Crespo-Facorro, B.; Roiz-Santianez, R.; Pelayo-Teran, J.M.; Perez-Iglesias, R.; Carrasco-Marin, E.; Mata, I.; Gonzalez-Mandly, A.; Jorge, R.; Vazquez-Barquero, J.L. Low-activity allele of catechol-O-methyltransferase (COMTL) is associated with increased lateral ventricles in patients with first episode non-affective psychosis (2007), Prog. Neuropsychopharmacol. Biol. Psychiatry, 31, 1514-1518.
[Roussos 2008] Roussos, P.; Giakoumaki, S.G.; Rogdaki, M.; Pavlakis, S.; Frangou, S.; Bitsios, P. Prepulse inhibition of the startle reflex depends on the catechol O-methyltransferase Val158Met gene polymorphism (2008), Psychol. Med., 38, 1651-1658.
[Wentz 2007] Wentz, M.J.; Shi, S.Q.; Shi, L.; Salama, S.A.; Harirah, H.M.; Fouad, H.; Garfield, R.E.; Al-Hendy, A. Treatment with an inhibitor of catechol-O-methyltransferase activity reduces preterm birth and impedes cervical resistance to stretch in pregnant rats (2007), Reproduction, 134, 831-839.
[Tsuji 2009a] Tsuji, E.; Okazaki, K.; Takeda, K. Crystal structures of rat catechol-O-methyltransferase complexed with coumarine-based inhibitor (2009), Biochem. Biophys. Res. Commun., 378, 494-497.
[Rutherford 2008b] Rutherford, K.; Alphandery, E.; McMillan, A.; Daggett, V.; Parson, W.W. The V108M mutation decreases the structural stability of catechol O-methyltransferase (2008), Biochim. Biophys. Acta, 1784, 1098-1105.
[Reenilae 2010] Reenilae, I.; Rauhala, P. Simultaneous analysis of catechol-O-methyl transferase activity, S-adenosylhomocysteine and adenosine (2010), Biomed. Chromatogr., 24, 294-300.
[Huo 2010] Huo, C.; Yang, H.; Cui, Q.C.; Dou, Q.P.; Chan, T.H. Proteasome inhibition in human breast cancer cells with high catechol-O-methyltransferase activity by green tea polyphenol EGCG analogs (2010), Bioorg. Med. Chem., 18, 1252-1258.
[Kaeenmaeki 2009] Kaeenmaeki, M.; Tammimaeki, A.; Garcia-Horsman, J.A.; Myoehaenen, T.; Schendzielorz, N.; Karayiorgou, M.; Gogos, J.A.; Maennistoe, P.T. Importance of membrane-bound catechol-O-methyltransferase in L-DOPA metabolism: a pharmacokinetic study in two types of Comt gene modified mice (2009), Br. J. Pharmacol., 158, 1884-1894.
[Meyer 2009] Meyer, M.R.; Maurer, H.H. Enantioselectivity in the methylation of the catecholic phase I metabolites of methylenedioxy designer drugs and their capability to inhibit catechol-O-methyltransferase-catalyzed dopamine 3-methylation (2009), Chem. Res. Toxicol., 22, 1205-1211.
[Ho 2008b] Ho, P.W.; Garner, C.E.; Ho, J.W.; Leung, K.C.; Chu, A.C.; Kwok, K.H.; Kung, M.H.; Burka, L.T.; Ramsden, D.B.; Ho, S.L. Estrogenic phenol and catechol metabolites of PCBs modulate catechol-O-methyltransferase expression via the estrogen receptor: potential contribution to cancer risk (2008), Curr. Drug Metab., 9, 304-309.
[Zeng 2010] Zeng, B.Y.; Balfour, R.H.; Jackson, M.J.; Rose, S.; Jenner, P. Expression of catechol-O-methyltransferase in the brain and periphery of normal and MPTP-treated common marmosets (2010), J. Neural Transm., 117, 45-51.
[Zhu 2009] Zhu, B.T.; Wang, P.; Nagai, M.; Wen, Y.; Bai, H.W. Inhibition of human catechol-O-methyltransferase (COMT)-mediated O-methylation of catechol estrogens by major polyphenolic components present in coffee (2009), J. Steroid Biochem. Mol. Biol., 113, 65-74.
[Tsuji 2009b] Tsuji, E.; Okazaki, K.; Isaji, M.; Takeda, K. Crystal structures of the apo and holo form of rat catechol-O-methyltransferase (2009), J. Struct. Biol., 165, 133-139.
[Yasuda 2009] Yasuda, S.; Yasuda, T.; Hui, Y.; Liu, M.Y.; Suiko, M.; Sakakibara, Y.; Liu, M.C. Concerted action of the cytosolic sulfotransferase, SULT1A3, and catechol-O-methyltransferase in the metabolism of dopamine in SK-N-MC human neuroblastoma cells (2009), Neurosci. Res., 64, 273-279.
[Meyers 2010] Meyers, B.; DAgostino, A.; Walker, J.; Kritzer, M. Gonadectomy and hormone replacement exert region- and enzyme isoform-specific effects on monoamine oxidase and catechol-O-methyltransferase activity in prefrontal cortex and neostriatum of adult male rats (2010), Neuroscience, 165, 850-862.
[Sand 2008] Sand, P.; Korte, G.; Domani, M.; Konstandin, N.; Karl, A.; Wagner, K.; Dinnbier, M. Alternatively spliced human catechol-O-methyltransferase (COMT) rationalizes lack of Val158Met effects on pain tolerance (2008), Pain, 136, 445-446.
[Du 2008] Du, X.; Schwander, M.; Moresco, E.M.; Viviani, P.; Haller, C.; Hildebrand, M.S.; Pak, K.; Tarantino, L.; Roberts, A.; Richardson, H.; Koob, G.; Najmabadi, H.; Ryan, A.F.; Smith, R.J.; Mueller, U.; Beutler, B. A catechol-O-methyltransferase that is essential for auditory function in mice and humans (2008), Proc. Natl. Acad. Sci. USA, 105, 14609-14614.
[Ellermann 2012] Ellermann, M.; Lerner, C.; Burgy, G.; Ehler, A.; Bissantz, C.; Jakob-Roetne, R.; Paulini, R.; Allemann, O.; Tissot, H.; Gruenstein, D.; Stihle, M.; Diederich, F.; Rudolph, M.G. Catechol-O-methyltransferase in complex with substituted 3-deoxyribose bisubstrate inhibitors (2012), Acta Crystallogr. Sect. D, 68, 253-260.
[Li 2010] Li, D.; Du, X.; Zhao, X.; Wang, J. Expression, purification and activity assay of the recombinant protein of Catechol-O-Methyltransferase from chinese white shrimp (Fenneropenaeus chinensis) (2010), Am. J. Biochem. Biotechnol., 6, 148-154.
[Rautio 2010] Rautio, J.; Leppaenen, J.; Lehtonen, M.; Laine, K.; Koskinen, M.; Pystynen, J.; Savolainen, J.; Sairanen, M. Design, synthesis and in vitro/in vivo evaluation of orally bioavailable prodrugs of a catechol-O-methyltransferase inhibitor (2010), Bioorg. Med. Chem. Lett., 20, 2614-2616.
[Ellermann 2011] Ellermann, M.; Paulini, R.; Jakob-Roetne, R.; Lerner, C.; Borroni, E.; Roth, D.; Ehler, A.; Schweizer, W.B.; Schlatter, D.; Rudolph, M.G.; Diederich, F. Molecular recognition at the active site of catechol-O-methyltransferase (COMT): adenine replacements in bisubstrate inhibitors (2011), Chemistry, 17, 6369-6381.
[Skopec 2011] Skopec, M.M.; Dearing, M.D. Differential expression and activity of catechol-O-methyl transferase (COMT) in a generalist (Neotoma albigula) and juniper specialist (Neotoma stephensi) woodrat (2011), Comp. Biochem. Physiol. C, 154, 383-390.
[Zhu 2010] Zhu, B.T.; Wu, K.Y.; Wang, P.; Cai, M.X.; Conney, A.H. O-methylation of catechol estrogens by human placental catechol-o-methyltransferase: interindividual differences in sensitivity to heat inactivation and to inhibition by dietary polyphenols (2010), Drug Metab. Dispos., 38, 1892-1899.
[Kiss 2010] Kiss, L.E.; Ferreira, H.S.; Torrao, L.; Bonifacio, M.J.; Palma, P.N.; Soares-da-Silva, P.; Learmonth, D.A. Discovery of a long-acting, peripherally selective inhibitor of catechol-O-methyltransferase (2010), J. Med. Chem., 53, 3396-3411.
[Yalcin 2010] Yalcin, D.; Bayraktar, O. Inhibition of catechol-O-methyltransferase (COMT) by some plant-derived alkaloids and phenolics (2010), J. Mol. Catal. B, 64, 162-166.
[Kurogi 2012] Kurogi, K.; Alazizi, A.; Liu, M.Y.; Sakakibara, Y.; Suiko, M.; Sugahara, T.; Liu, M.C. Concerted actions of the catechol O-methyltransferase and the cytosolic sulfotransferase SULT1A3 in the metabolism of catecholic drugs (2012), Biochem. Pharmacol., 84, 1186-1195.
[Pedro 2015] Pedro, A.; Pereira, P.; Bonifacio, M.; Queiroz, J.; Passarinha, L. Purification of membrane-bound catechol-O-methyltransferase by arginine-affinity chromatography (2015), Chromatographia, 78, 1339-1348.
[Weinert 2012] Weinert, C.; Wiese, S.; Rawel, H.; Esatbeyoglu, T.; Winterhalter, P.; Homann, T.; Kulling, S. Methylation of catechins and procyanidins by rat and human catechol-o-methyltransferase: Metabolite profiling and molecular modeling studies (2012), Drug Metab. Dispos., 40, 353-359.
[Rajesh 2012] Rajesh, S.; Kiruthika, J.; Ponniah, A.G.; Shekhar, M.S. Identification, cloning and expression analysis of catechol-O-methyltransferase (COMT) gene from shrimp, Penaeus monodon and its relevance to salinity stress (2012), Fish Shellfish Immunol., 32, 693-699.
[Garcia-Meseguer 2015] Garcia-Meseguer, R.; Zinovjev, K.; Roca, M.; Ruiz-Pernia, J.J.; Tunon, I. Linking electrostatic effects and protein motions in enzymatic catalysis. A theoretical analysis of catechol O-methyltransferase (2015), J. Phys. Chem. B, 119, 873-882.
[Zhu 2014] Zhu, X.; Jia, Y.H. Inhibition of catechol-O-methyltransferase (COMT) by myricetin, dihydromyricetin, and myricitrin (2014), Pharmazie, 69, 183-186.
[Mageroy 2012] Mageroy, M.; Tieman, D.; Floystad, A.; Taylor, M.; Klee, H. A Solanum lycopersicum catechol-O-methyltransferase involved in synthesis of the flavor molecule guaiacol (2012), Plant J., 69, 1043-1051.
[Sparta 2012] Sparta, M.; Alexandrova, A.N. How metal substitution affects the enzymatic activity of catechol-O-methyltransferase (2012), PLoS ONE, 7, e47172.
[Qi 2015] Qi, Q.; Cao, L.; Li, F.; Wang, H.; Liu, H.; Hao, H.; Hao, K. Salvianolic acid B as a substrate and weak catechol-O-methyltransferase inhibitor in rats (2015), Xenobiotica, 45, 820-827.
[Harrison 2015] Harrison, S.T.; Poslusney, M.S.; Mulhearn, J.J.; Zhao, Z.; Kett, N.R.; Schubert, J.W.; Melamed, J.Y.; Allison, T.J.; Patel, S.B.; Sanders, J.M.; Sharma, S.; Smith, R.F.; Hall, D.L.; Robinson, R.G.; Sachs, N.A.; Hutson, P.H.; Wolkenberg, S.E.; Barrow, J.C. Synthesis and evaluation of heterocyclic catechol mimics as inhibitors of catechol-O-methyltransferase (COMT) (2015), ACS Med. Chem. Lett., 6, 318-323 .
[Law 2016] Law, B.J.; Bennett, M.R.; Thompson, M.L.; Levy, C.; Shepherd, S.A.; Leys, D.; Micklefield, J. Effects of active-site modification and quaternary structure on the regioselectivity of catechol-O-methyltransferase (2016), Angew. Chem. Int. Ed. Engl., 55, 2683-2687 .
[Poor 2016] Poor, M.; Zrinyi, Z.; K?szegi, T. Structure related effects of flavonoid aglycones on cell cycle progression of HepG2 cells Metabolic activation of fisetin and quercetin by catechol-O-methyltransferase (COMT) (2016), Biomed. Pharmacother., 83, 998-1005 .
[Zhao 2016] Zhao, Z.; Harrison, S.T.; Schubert, J.W.; Sanders, J.M.; Polsky-Fisher, S.; Zhang, N.R.; McLoughlin, D.; Gibson, C.R.; Robinson, R.G.; Sachs, N.A.; Kandebo, M.; Yao, L.; Smith, S.M.; Hutson, P.H.; Wolkenberg, S.E.; Barrow, J.C. Synthesis and optimization of N-heterocyclic pyridinones as catechol-O-methyltransferase (COMT) inhibitors (2016), Bioorg. Med. Chem. Lett., 26, 2952-2956 .
[Wang 2019] Wang, Q.; Teng, M.; Li, X. Functional and structural characterization of a novel catechol-O-methyltransferase from Schizosaccharomyces pombe (2019), IUBMB Life, 71, 330-339 .
[Buchler 2018] Buchler, I.; Akuma, D.; Au, V.; Carr, G.; de Leon, P.; DePasquale, M.; Ernst, G.; Huang, Y.; Kimos, M.; Kolobova, A.; Poslusney, M.; Wei, H.; Swinnen, D.; Montel, F.; Moureau, F.; Jigorel, E.; Schulze, M.E.D.; Wood, M.; Barrow, J.C. Optimization of 8-hydroxyquinolines as inhibitors of catechol O-methyltransferase (2018), J. Med. Chem., 61, 9647-9665 .
[Ikeda 2017] Ikeda, M.; Iijima, H.; Shinoda, I.; Iwamoto, H.; Takeda, Y. Inhibitory effect of bovine lactoferrin on catechol-O-methyltransferase (2017), Molecules, 22, 1373 .
[Patra 2016] Patra, N.; Ioannidis, E.I.; Kulik, H.J. Computational investigation of the interplay of substrate positioning and reactivity in catechol O-methyltransferase (2016), PLoS ONE, 11, e0161868 .
[Liang 2017] Liang, S.C.; Ge, G.B.; Xia, Y.L.; Pei-Pei, D.; Ping, W.; Qi, X.Y.; Cai-Xia, T.; Ling, Y. Inhibition of human catechol-O-methyltransferase-mediated dopamine O-methylation by daphnetin and its Phase II metabolites (2017), Xenobiotica, 47, 498-504 .